Pathway figure: Putative metabolic pathway from Alpha-tomatine to esculeoside A
Paper: Metabolite annotations based on the integration of mass spectral information. Yoko Iijima, et al. Plant J. 2008 Jun;54(5):949-962. PMC2440531, F6

Caption: Putative metabolic pathway from α-tomatine to esculeoside A. Graphs show the relative abundance of indicated metabolites (gray arrows) in nor and rin mutant fruits (containing both peel and flesh) in comparison with wild-type Rutgers (WT), the background line of the mutants. Means ± SD of three biological repeats are indicated. Esculeoside A was almost absent in the fruits of nor and rin mutants. However, other intermediate glycoalkaloids accumulated at higher levels in nor and rin than WT. The result suggests that the final step of esculeoside A biosynthesis (glycosylation of C52H85NO24) is controlled by developmentally regulated ethylene production.
